Hydrogen
Rattus norvegicus, Comparative Toxicogenomics Database, MeSH D006859

Interactions in context:
- Hydrogen inhibits the reaction [nitrofen results in decreased expression of FLT1 mRNA] (PMID 34502408)
- Hydrogen inhibits the reaction [[Chlorpyrifos co-treated with Lipopolysaccharides] results in increased expression of GFAP protein] (PMID 30236991)
- Hydrogen inhibits the reaction [nitrofen results in decreased expression of KDR mRNA] (PMID 34502408)
- Hydrogen inhibits the reaction [[Chlorpyrifos co-treated with Lipopolysaccharides] results in increased phosphorylation of RELA protein] (PMID 30236991)
- Hydrogen inhibits the reaction [nitrofen results in decreased expression of SFTPA1 mRNA] (PMID 34502408)
- Hydrogen inhibits the reaction [Chlorpyrifos promotes the reaction [Lipopolysaccharides results in increased expression of TLR4 protein]] (PMID 30236991)

Effects on cell and tissue processes:
- Hydrogen inhibits the reaction [nitrofen results in increased detection of carbon dioxide], in Blood (PMID 34502408)
- [nitrofen co-treated with Hydrogen] results in increased detection of oxidative stress, in Pulmonary Artery (PMID 34502408)
- [[nitrofen co-treated with Hydrogen] results in increased detection of oxidative stress] which results in increased abundance of 8-Hydroxy-2'-Deoxyguanosine, in Pulmonary Artery (PMID 34502408)
- Hydrogen inhibits the reaction [nitrofen results in increased detection of oxygen], in Blood (PMID 34502408)
- Hydrogen inhibits the reaction [nitrofen results in decreased lung alveolus development], in Lung (PMID 34502408)
- Hydrogen inhibits the reaction [nitrofen results in increased pH reduction], in Blood (PMID 34502408)
